CAB39 (Homo sapiens): relations recorded in Comparative Toxicogenomics Database
This database curates links between chemicals and genes. Its gene-to-gene pairs are inferred by rule, often only because both genes are linked to the same chemical, so the cited papers may not show a direct effect.

CAB39 has its state changed by AQP7 [PMID 11972053, 32406909]; AQP9 [PMID 11972053, 19341753, 32406909]; AS3MT [PMID 28537708, 32406909]; CTSL [PMID 23968587, 32406909]; GSTO1 [PMID 16930657, 32406909]; PNP [PMID 12928150, 19248796, 32406909]; SLCO1B1 [PMID 16479312, 32406909].
CAB39 is affected by 4,4'-sulfonyldiphenol [PMID 31601247]; CH-223191 [PMID 28655636]; N(alpha)-methyl-L-tryptophan [PMID 31054353]; Resveratrol [PMID 23557933]; aflatoxin B1 [PMID 30157460]; arsenite(3-) [PMID 32406909]; benzo[a]pyrene [PMID 30157460]; benzo[a]pyrene diol epoxide I [PMID 19150397]; benzo[e]pyrene [PMID 30157460]; bisphenol A [PMID 33376534, 37567409]; calcitriol [PMID 16002434]; camptothecin [PMID 17374387]; copper(II) sulfate [PMID 19549813]; daunorubicin [PMID 17374387]; dicrotophos [PMID 28302478]; doxorubicin [PMID 29803840]; etoposide [PMID 17374387]; fulvestrant [PMID 31601247]; geldanamycin [PMID 26705709]; ivermectin [PMID 32959892]; methapyrilene [PMID 30157460]; methyl methanesulfonate [PMID 23649840]; ribonucleotide; rotenone [PMID 33512557].
CAB39 is in a complex with G3BP1.